G13043 + H2O <=> DWA-2 + N-Acetylgalactosamine
KEGG reaction R07824

Equation:
G13043 + H2O <=> DWA-2 + N-Acetylgalactosamine

Compounds:
* H2O (C00001, H2O)
* N-Acetylgalactosamine (C01074)

Pathways:
* Glycosaminoglycan degradation (map00531)
* Metabolic pathways (map01100)

Modules:
* Dermatan sulfate degradation (M00076)
* Chondroitin sulfate degradation (M00077)

Enzymes:
* hyaluronoglucosaminidase (EC 3.2.1.35)

Orthologs:
* hyaluronoglucosaminidase (hya, K01197): human HYAL4, HYAL1, SPAM1, HYAL3, HYAL2
